Relations of Homo sapiens LENG1 in Comparative Toxicogenomics Database, through Pathway Commons
This database curates links between chemicals and genes. Its gene-to-gene pairs are inferred by rule, often only because both genes are linked to the same chemical, so the cited papers may not show a direct effect.

LENG1 is affected by CGP 52608 [PMID 28238834]; Delta(9)-tetrahydrocannabinol [PMID 29691375]; FR900359 [PMID 37730182]; Lactic Acid [PMID 30851411]; Licochalcone B [PMID 33647349]; acrylamide [PMID 32763439]; aristolochic acid A [PMID 33212167]; benzo[a]pyrene [PMID 19770486, 20106945, 21632981]; caffeine [PMID 35688186]; copper(II) sulfate [PMID 19549813]; coumarin [PMID 35688186]; cyclosporin A [PMID 25562108]; disodium selenite [PMID 18175754]; methyl methanesulfonate [PMID 23649840]; phenobarbital [PMID 19159669]; urethane [PMID 28818685]; valproic acid [PMID 37505509].
LENG1 is in a complex with RORA.